lysocellin
Homo sapiens, Comparative Toxicogenomics Database, MeSH C009818

Lysocellin results in decreased expression of mRNA:
- CCND1 (PMID 16525630)

Lysocellin results in decreased expression of protein:
- CCND1 (PMID 16525630)

Lysocellin results in increased expression of mRNA:
- CDKN1A (PMID 16525630)

Lysocellin results in decreased phosphorylation of protein:
- RB1 (PMID 16525630)

Interactions in context:
- benzyloxycarbonylleucyl-leucyl-leucine aldehyde inhibits the reaction [lysocellin results in decreased expression of CCND1 protein] (PMID 16525630)
